MNXR181644: alcohol dehydrogenase [NAD(P)+]

Reaction: (E)-hex-2-enal (MNXM1369480) + NADPH (MNXM738702) = hexan-1-ol (MNXM18358) + NADP(+) (MNXM5)
Not balanced or not checked.
Compounds:
- (E)-hex-2-enal (MNXM1369480; chebi:28913), C6H10O, charge 0, SMILES CCC/C=C/C=O
- NADPH (MNXM738702; chebi:57783), C21H26N7O17P3, charge -4, SMILES NC(=O)C1=CN([C@@H]2O[C@H](COP(=O)([O-])OP(=O)([O-])OC[C@H]3O[C@@H](N4C=NC5=C4N=CN=C5N)[C@H](OP(=O)([O-])[O-])[C@@H]3O)[C@@H](O)[C@H]2O)C=CC1
- hexan-1-ol (MNXM18358; chebi:87393), C6H14O, charge 0, SMILES CCCCCCO
- NADP(+) (MNXM5; chebi:58349), C21H25N7O17P3, charge -3, SMILES NC(=O)C1=CC=C[N+]([C@@H]2O[C@H](COP(=O)([O-])OP(=O)([O-])OC[C@H]3O[C@@H](N4C=NC5=C4N=CN=C5N)[C@H](OP(=O)([O-])[O-])[C@@H]3O)[C@@H](O)[C@H]2O)=C1
EC numbers: 1.1.1.71 (alcohol dehydrogenase [NAD(P)(+)])

The same reaction in each source database:
- ModelSEED rxn36324 (alcohol dehydrogenase [NAD(P)+]; ALCOHOL-DEHYDROGENASE-NADP+-RXN.c.metaexp.HEXANOL-CMPD_NADP_NADPH_TRANS-2-HEXENAL; alcohol dehydrogenase [NAD(P)]; alcohol:NAD(P)+ oxidoreductase; aldehyde reductase (NADPH/NADH); retinal reductase): NADP + hexanol = NADPH + 3 H+ + Leaf aldehyde
